ARHGAP24 (Homo sapiens): relations recorded in PhosphoSitePlus

ARHGAP24 has its phosphorylation controlled by ROCK1 [PMID 16862148, 22617229, 23186163, 23312004, 24719451, 26359494 and 1 more].